Regulon: HcpR regulon
Species: Geobacter uraniumreducens Rf4
Database: RegPrecise 3
Biological process: Nitrosative stress response
Effector: Nitric oxide
Regulator family: CRP
Regulator locus tag: Gura_0851
Regulog: HcpR - Desulfuromonadales
Regulator type: Transcription factor
Regulation mode: activator
Size: 10 genes in 7 operons
Method: comparative genomics reconstruction; positions are relative to the first gene's start codon

Regulated operons:
Operon hcp
  Site: ACTTGACCAAGGTCAAAG at -269 (score 5.5)
  hcp (Gura_1364): Hydroxylamine reductase (EC 1.7.-.-)
Operon SSF140683-frdX2-COG3945
  Site: TTTTGACCCACGTCATAA at -72 (score 5.3)
  SSF140683 (Gura_0769): SP0561-like superfamily hypothetical protein
  frdX2 (Gura_0770): Ferredoxin fused to uncharacterized domain
  COG3945 (Gura_0771): Hemerythrin HHE cation binding domain hypothetical protein
Operon PF02085
  Site: ATTTGACTTTAGTCAAGG at -75 (score 5.1)
  PF02085 (Gura_4255): cytochrome c family protein, putative
Operon ygbA-frdX1
  Site: TTTTGACTTTTGTCATGT at -50 (score 4.8)
  ygbA (Gura_0293): hypothetical protein involved in nitrosative stress
  frdX1 (Gura_0294): Ferredoxin fused to uncharacterized domain
Operon dnrN
  Site: ATTTGACCTACATCAAGG at -269 (score 5.3)
  dnrN (Gura_0432): Nitric oxide-dependent regulator DnrN or NorA
Operon COG1917
  Site: CCTTGACCTGCGTCAATT at -277 (score 5.2)
  COG1917 (Gura_0346): hypothetical protein
Operon hcp
  Site: TATTGACTTTGATCAAGG at -223 (score 4.9)
  hcp (Gura_0663): Hydroxylamine reductase (EC 1.7.-.-)
